Drug: Vantictumab (USAN/INN)
KEGG drug D10410

## Properties
  Formula: C6322H9722N1674O1988S46
  Exact mass: 142371.8264
  Mol weight: 142459.93
  Type: Peptide Monoclonal antibody
  Sequence: (Heavy chain) EVQLVESGGG LVQPGGSLRL SCAASGFTFS HYTLSWVRQA PGKGLEWVSV ISGDGSYTYY ADSVKGRFTI SSDNSKNTLY LQMNSLRAED TAVYYCARNF IKYVFANWGQ GTLVTVSSAS TKGPSVFPLA PCSRSTSEST AALGCLVKDY FPEPVTVSWN SGALTSGVHT FPAVLQSSGL YSLSSVVTVP SSNFGTQTYT CNVDHKPSNT KVDKTVERKC CVECPPCPAP PVAGPSVFLF PPKPKDTLMI SRTPEVTCVV VDVSHEDPEV QFNWYVDGVE VHNAKTKPRE EQFNSTFRVV SVLTVVHQDW LNGKEYKCKV SNKGLPAPIE KTISKTKGQP REPQVYTLPP SREEMTKNQV SLTCLVKGFY PSDIAVEWES NGQPENNYKT TPPMLDSDGS FFLYSKLTVD KSRWQQGNVF SCSVMHEALH NHYTQKSLSL SPG (Light chain) DIELTQPPSV SVAPGQTARI SCSGDNIGSF YVHWYQQKPG QAPVLVIYDK SNRPSGIPER FSGSNSGNTA TLTISGTQAE DEADYYCQSY ANTLSLVFGG GTKLTVLGQP KAAPSVTLFP PSSEELQANK ATLVCLISDF YPGAVTVAWK ADSSPVKAGV ETTTPSKQSN NKYAASSYLS LTPEQWKSHR SYSCQVTHEG STVEKTVAPT ECS (Disulfide bridge: H22-H96, L22-L87, H'22-H'96, L'22-L'87, H132-L212, H'132-L'212, L135-L194, L'135-L'194, H145-H201, H'145-H'201, H220-H'220, H221-H'221, H224-H'224, H227-H'227, H258-H318, H'258-H'318, H364-H422, H'364-H'422; Glycosylation site: Asn-H294, Asn-H'294)

## Efficacy
  Antineoplastic, Anti-Frizzled family receptor 7 antibody

## Targets
  FZD7

## Pathways of the targets
  Wnt signaling pathway (hsa04310)
  Pathways in cancer (hsa05200)

## Classification
  Target-based classification of drugs > G Protein-coupled receptors > Frizzled / Smoothened family > Frizzled > FZD7

## Cross-references
  CAS: 1345009-45-1
  PubChem: 172232503
